LINC02037 (Homo sapiens): relations recorded in Comparative Toxicogenomics Database

LINC02037 is affected by benzo[e]pyrene [PMID 30157460]; methapyrilene [PMID 30157460].